Ncoa1 (nuclear receptor coactivator 1)
Mus musculus, TRRUST v2

Content: regulatory links found by sentence-based text mining and checked by hand

Activated targets (7):
- Cdkn1a (cyclin dependent kinase inhibitor 1A): PMID 10817756
- Esr1 (estrogen receptor 1 (alpha)): PMID 17446438
- Itga5 (integrin alpha 5 (fibronectin receptor alpha)): PMID 21343398
- Mef2c (myocyte enhancer factor 2C): PMID 10817756, 24750843
- Nfkbia (nuclear factor of kappa light polypeptide gene enhancer in B cells inhibitor, alpha): PMID 15811852
- Twist1 (twist basic helix-loop-helix transcription factor 1): PMID 19383905
- Usp17le (ubiquitin specific peptidase 17-like E): PMID 24695638

Targets, direction not stated (4):
- Adipoq (adiponectin, C1Q and collagen domain containing): PMID 18584035
- Ar (androgen receptor): PMID 23145053
- Gata4 (GATA binding protein 4): PMID 25101666
- Psat1 (phosphoserine aminotransferase 1): PMID 15923603
